# Naproxen etemesil (USAN)
KEGG drug D10017

[Properties]
* Formula: C17H20O5S
* Exact mass: 336.1031
* Mol weight: 336.40

[Efficacy]
* Analgesic, Anti-inflammatory, Antipyretic, COX inhibitor

[Targets]
* PTGS1 (COX1)
* PTGS2 (COX2)

[Pathways of the targets]
* Arachidonic acid metabolism (hsa00590)

[Class]
* Anti-inflammatory
* DG01504  Nonsteroidal anti-inflammatory drug (NSAID)
* DG01908  Anti-inflammatory drug, propionic acid derivative

[Classification]
* Anatomical Therapeutic Chemical (ATC) classification > G GENITO URINARY SYSTEM AND SEX HORMONES > G02 OTHER GYNECOLOGICALS > G02C OTHER GYNECOLOGICALS > G02CC Antiinflammatory products for vaginal administration > G02CC02 Naproxen
* Anatomical Therapeutic Chemical (ATC) classification > M MUSCULO-SKELETAL SYSTEM > M01 ANTIINFLAMMATORY AND ANTIRHEUMATIC PRODUCTS > M01A ANTIINFLAMMATORY AND ANTIRHEUMATIC PRODUCTS, NON-STEROIDS > M01AE Propionic acid derivatives > M01AE02 Naproxen
* Anatomical Therapeutic Chemical (ATC) classification > M MUSCULO-SKELETAL SYSTEM > M02 TOPICAL PRODUCTS FOR JOINT AND MUSCULAR PAIN > M02A TOPICAL PRODUCTS FOR JOINT AND MUSCULAR PAIN > M02AA Antiinflammatory preparations, non-steroids for topical use > M02AA12 Naproxen
* Drug groups > Anti-inflammatory > DG01504  Nonsteroidal anti-inflammatory drug (NSAID) > DG01908  Anti-inflammatory drug, propionic acid derivative > DG00455  Naproxen
* Target-based classification of drugs > Enzymes > Oxidoreductases (EC1) > Prostaglandin synthase > PTGS1 (COX1)
* Target-based classification of drugs > Enzymes > Oxidoreductases (EC1) > Prostaglandin synthase > PTGS2 (COX2)

[Comment]
* Propionic acid derivative
* ATC code: G02CC02 M01AE02 M02AA12
* Chemical structure group: DG00455
* Product (DG00455): D00118<JP/US> D00970<US>

[Cross-references]
* CAS: 385800-16-8
* PubChem: 135626738
* LigandBox: D10017
